RIMS3 (regulating synaptic membrane exocytosis 3)
Signalling relations curated in SPIKE. Organism: Homo sapiens.

Upstream: ATM regulates (effect not stated) RIMS3 by phosphorylation [Matsuoka 2007, PMID 17525332]